Extracellular exchange in Staphylococcus aureus subsp. aureus USA300_TCH1516
Subsystem of iYS854, a genome-scale metabolic model of Staphylococcus aureus subsp. aureus USA300_TCH1516. It holds 237 reactions.

Boundary reactions, extracellular space, leaves the system: 4-Amino-5-hydroxymethyl-2-methylpyrimidine; 4-Hydroxyphenylacetaldehyde; 5-Methylthio-D-ribose; Citrate-Mg; Hemoglobin; Iron bound extracellular staphyloferrin A; Iron bound extracellular staphyloferrin B; Staphyloferrin A; Staphyloferrin B; Xenosiderophore; 4-Aminobenzoate; Acetate; Acetaldehyde; N-Acetyl-D-glucosamine; N-Acetyl-D-mannosamine; Gly asp L; N-Acetylneuraminate; Adenosine; L-Ala-gamma-D-Glu-L-lys-D-Ala (Extracellular); 2-Oxoglutarate; Gly-Cys; Glycine; D-Alanine; Ala L asp L C7H11N2O5; L-Alanine; Gly glu L; Gly-Met; Ala L glu L C8H13N2O5; Gly-Phe; Ala-Gln; Ala-His; Gly-Tyr; D-Glyceraldehyde; Ala-Leu; Glycine betaine; Glycerol 3-phosphate; Glycerol; L-alanylglycine; Allantoin; L-Arabinose; Arbutin; Guanosine; Reduced glutathione; Guanine; L-Arginine; ARSENOBETAINE; L-Ascorbate; L-Asparagine; Arsenite; Hexadecanoate (n-C16:0); Hexadecanoyl-acp; L-Histidine; L-Isoleucine; Inosine; Arsenate; L-Aspartate; Butyro-betaine; D-Lactate; Biotin; Butanesulfonate; Cob II alamin C62H88CoN13O14P; L-Lactate; Lactose; L-Leucine; Cys Gly; Choline; Lipoate; L-Lysine; D-Malate; L-Malate; Maltose; Choline sulfate; L-Carnitine; Cytosine; Maltohexaose; Maltotriose; D-Mannose 6-phosphate; D-Mannose; D-Methionine; Crotonobetaine; Cytidine; Met L ala L C8H16N2O3S; L-Methionine; L-methionine-R-sulfoxide; L-Methionine Sulfoxide; Deoxyadenosine; Deoxycytidine; Deoxyguanosine; Deoxyinosine; Deoxyribose; Ethanol; D-Mannitol; D-Fructose 6-phosphate; Myristoyl-ACP (n-C14:0ACP); Fe(III)dicitrate; Ferrichrome; Nicotinamide; Nitrite; Nitrate; Folate; Octodecanoyl-ACP; Ornithine; Phenethylamine; D-Fructose; L-Fucose; L-Phenylalanine; Fumarate; Protoheme; D-Glucose 6-phosphate; D-Galactose; (R)-Pantothenate; Diphosphate; L-Proline; D-Galactonate; Galactitol; D-Glucosamine 6-phosphate; Putrescine; Pyridoxal; D-Glucosamine; Pyruvate; D-Ribose; D-Gluconate; D-Glucarate; D-Glucuronate; L-Glutamine; L-Glutamate; Gly pro L C7H12N2O3; Riboflavin; Salicin; D-Sorbitol; D-Serine; L-Serine; Gly asn L; Spermidine; Spermine; Trehalose; L-Tryptophan; Thiosulfate; Succinate; Sucrose; L-Tyrosine; L-tartrate; Uracil; Urea; Uridine; L-Threonine; L-Valine; Thymine; Thymidine; Veganoyl-ACP.

Boundary reactions, extracellular space, leaves the system: Xanthine; D-Xylose; 12methedecACP c; 12-methyl-tridecanoyl-ACP; (S)-Propane-1,2-diol; 13-methyl-tetra-decanoyl-ACP; 14-methyl-hexa-decanoyl-ACP; 14-methyl-pentadecanoyl-ACP; 15-methyl-hexa-decanoyl-ACP; 16-methyl-hexa-decanoyl-ACP; 16-methyl-pentadecanoyl-ACP; 17-methyl-hexa-decanoyl-ACP; Meso-2,6-Diaminoheptanedioate; 3 AMP; Guanosine 3 phosphate; 2-Oxobutanoate; Raffinose; R Acetoin; Alpha-Methyl-D-glucoside; Decanoyl-ACP (n-C10:0ACP); R R 2 3 Butanediol; L Arabinitol; 4-Aminobutanal; Xylitol; Cellobiose; Alpha,alpha'-Trehalose 6-phosphate; N-Formimidoyl-L-glutamate; D-Mannitol 1-phosphate; Oxalate; Butyryl-ACP (n-C4:0ACP); Acetamide; N-Acetyl-L-glutamate; Dihydroxyacetone phosphate; 4-Hydroxy-benzyl alcohol; Salicylate; L-Citrulline; N-Acetyl-D-glucosamine 1-phosphate; Glyoxylate; Arbutin 6-phosphate; Trans 4 Hydroxy L proline; Beta D glucose 6 phosphate; D-Glucose 1-phosphate; Propanoyl phosphate; L-Homoserine; Hypoxanthine; 5-Dehydro-D-gluconate; D-Galacturonate; D-Allose; Myo-Inositol; Ethanolamine; L-Lyxose; Glycolate; L-Rhamnose; N-Acetyl-D-galactosamine; Acetoacetate; Salicin; D-Galactarate; D-tartrate; Tyramine; (R)-Propane-1,2-diol; Quinate; Melibiose.

Boundary reactions, extracellular space, both ways: H2O; H+; Potassium; Calcium; Chloride; CO2; Co2+; Copper; L-Cysteine; Magnesium; Manganese; Molybdate; Sodium; Fe2+; Iron (Fe3+); Nicotinate; Ammonium; Nickel; O2; Phosphate; D-Glucose; Sulfate; Thiamin; Zinc.

Boundary reactions, extracellular space, closed by default: Formate.